Organism: Homo sapiens

Complexes listed under this subunit:
[this subunit] x2 [PDB; PDB:3b9c, PDB:2jj6]

Subunit: LGALSL